Coenzyme A biosynthesis in Coxiella burnetii (strain RSA 331 / Henzerling II)

Class: Cofactor biosynthesis

Sub-pathway: CoA from (R)-pantothenate
Step 1 of 5: Pantothenate kinase, gene coaA (COXBURSA331_A0294), UniProt A9NAJ3, EC 2.7.1.33
  (R)-pantothenate + ATP = (R)-4'-phosphopantothenate + ADP + H(+) [RHEA:16373]
  Location: Cytoplasm
  Evidence for the pathway: by sequence model
Step 4 of 5: Phosphopantetheine adenylyltransferase, gene coaD (COXBURSA331_A0392), UniProt A9NB23, EC 2.7.7.3
  (R)-4'-phosphopantetheine + ATP + H(+) = 3'-dephospho-CoA + diphosphate [RHEA:19801]
  Cofactors: Mg(2+)
  Location: Cytoplasm
  Function: Reversibly transfers an adenylyl group from ATP to 4'-phosphopantetheine, yielding dephospho-CoA (dPCoA) and pyrophosphate.
  Evidence for the pathway: by sequence model
